MNXR149278: Nucleoside:oxygen 5'-oxidoreductase (H2O2-forming)

Reaction: adenosine + 2 O2 = 9-riburonosyladenine + 2 H2O2
Not balanced or not checked.
Compounds:
- adenosine (MNXM1105760; chebi:16335), C10H13N5O4, charge 0, SMILES NC1=NC=NC2=C1N=CN2[C@@H]1O[C@H](CO)[C@@H](O)[C@H]1O
- O2 (MNXM735438; chebi:15379), O2, charge 0, SMILES O=O
- 9-riburonosyladenine (MNXM2096; chebi:57605), C10H10N5O5, charge -1, SMILES NC1=NC=NC2=C1N=CN2[C@@H]1O[C@H](C(=O)[O-])[C@@H](O)[C@H]1O
- H2O2 (MNXM732620; chebi:16240), H2O2, charge 0, SMILES [H]OO[H]
EC numbers: 1.1.3.39 (nucleoside oxidase (H2O2-forming))

The same reaction in each source database:
- ModelSEED rxn03965 (Nucleoside:oxygen 5'-oxidoreductase (H2O2-forming)): 2 O2 + 4 H+ + Adenosine = 2 H2O2 + 9-Riburonosyladenine
